MNXR110254: reaction in the MetaNetX namespace

Reaction: 20-oxo-5-O-beta-D-mycaminosyltylonolide (MNXM146069) + 2 NADP(+) (MNXM5) + 3 H2O (WATER) = 2 H(+) (MNXM1) + 5-O-beta-D-mycaminosyltylactone (MNXM6932) + 2 O2 (MNXM735438) + 2 NADPH (MNXM738702)
Mass and charge balanced.

The same reaction in each source database:
- KEGG R06449: 5-O-beta-D-Mycaminosyltylactone + 2 NADPH + 2 Oxygen + 2 H+ <=> 20-Oxo-5-O-beta-mycaminosyltylactone + 2 NADP+ + 3 H2O
- ModelSEED rxn39722: 2 NADPH + 2 O2 + 2 H+ + 5-O-beta-D-Mycaminosyltylactone = 3 H2O + 2 NADP + 20-Oxo-5-O-beta-mycaminosyltylactone
